EC 3.4.21.89: Signal peptidase I (BRENDA) (part 2 of 8)
Reaction: Cleavage of hydrophobic, N-terminal signal or leader sequences

Reaction and mechanism:
- Cleavage of hydrophobic, N-terminal signal or leader sequences (mechanism); Gallus gallus, Escherichia coli, Saccharomyces cerevisiae, Pseudomonas fluorescens [Dalbey 1992, Black 1992, Kuo 1994]

Natural substrates and products:
- Inactivation of sipX does not effect intracellular multiplication of Listeria monocytogenes but significantly reduces bacterial virulence (about 100fold). Inactivation of sipZ impairs the secretion of phospholipase C and listeriolysin O, restricts intracellular multiplication and almost abolishes virulence. Inactivation of sipY has no detectable effects; Listeria monocytogenes [Bonnemain 2004]
- autolysin E (AtlE), accumulation-associated protein (AAP), Bap, extracellular matrix protein (Ebh), and the surface protein SSP1, have all been implicated in biofilm formation, and each are predicted to be SPase substrates; Staphylococcus epidermidis, Staphylococcus epidermidis ATCC 35984 [Walsh 2016]
- in addition to naturally occuring precursor protein substrates, signal peptidase can process short, synthetic peptide substrates based on the cleavage site region of pre-maltose binding protein and M13 procoat, minimum length for cleavage of peptide substrates is 5 residues, -3 to + 2 of the pre-maltose binding protein, indicating that the recognition sequence for signal peptidase lies between the -3 and +2 position; Escherichia coli [Dalbey 1997]
- the Gram-positive pathogen secretes pilin components that have N-terminal signal peptides with a predicted SPase cleavage site (as well as a C-terminal sortase signal for processing and attachment to the cell wall). Pili in general are important for adherence to host cells, although they serve other functions in specific bacteria; Streptococcus pneumoniae, Streptococcus agalactiae, Corynebacterium diphtheriae, Actinomyces sp., Enterococcus sp., Streptococcus gallolyticus, Bacillus cereus, Lacticaseibacillus rhamnosus, Streptococcus pyogenes, Bacillus cereus 03BB108 [Walsh 2016]
- the enzyme cleaves off the signal peptide from secreted proteins, making it essential for protein secretion, and hence for bacterial cell viability; Staphylococcus epidermidis [Bockstael 2009b]
- the enzyme is required for dislocation from the endoplasmic reticulium; Homo sapiens [Loureiro 2006]
- the enzyme is responsible for the full maturation of Toc75, the protein translocation channel at the plastid outer envelope membrane. the enzyme is required for biogenesis of plastid internal membranes; Arabidopsis thaliana [Inoue 2005]
- the enzyme removes amino-terminal leader peptides from exported proteins after they have crossed the plasma membrane; Escherichia coli [Dalbey 1991]
- the maturation of the core protein of hepatitis C virus is controlled by signal peptide peptidase Homo sapiens; Homo sapiens [Majeau 2005]
- the physiological role is to release exported proteins from the membrane by removing the leader sequence; Escherichia coli, Escherichia coli MC1061/pRD8 [Tschantz 1994]
- core protein of classical swine fever virus + H2O -> ? (the processing of core protein of classical swine fever virus is conducted by signal peptide peptidase. Inhibition of this enzyme results in a reduced virus yield); Classical swine fever virus [Heimann 2006]
- hepatitis C virus core protein + H2O -> ? (signal peptide peptidase-catalyzed cleavage of hepatitis C virus core protein is dispensable for virus budding, but destabilizes the viral capsid); Mesocricetus auratus [Vauloup-Fellous 2006]
- intermediate of cytochrome c peroxidase + H2O -> mature cytochrome c peroxidase + peptide (Pcp1 is involved in processing of the intermediate of cytochrome c peroxidase); Saccharomyces cerevisiae [Michaelis 2005]
- pre-SceD protein + H2O -> SceD + presequence of pre-SceD (substrate of Sip2 and Sip3); Staphylococcus epidermidis [Bockstael 2009a]
- signal peptides from preproteins + H2O -> mature proteins; Salmonella enterica subsp. enterica serovar Typhimurium, Escherichia coli, Pseudomonas fluorescens, Foot-and-mouth disease virus, Streptomyces lividans, Streptococcus pneumoniae, Bacillus amyloliquefaciens, Staphylococcus aureus, Canis lupus familiaris, Methanococcus voltae, Methanococcus voltae PS, Pseudomonas aeruginosa, Bacillus subtilis, Gallus gallus, Haemophilus influenzae, Rattus norvegicus, Saccharomyces cerevisiae, Bradyrhizobium japonicum, Mycobacterium tuberculosis, Bacillus licheniformis, [Bacillus] caldolyticus, Methanocaldococcus jannaschii, Phormidium laminosum, Rana sp., Caenorhabditis elegans, Homo sapiens, Rhodobacter capsulatus, Schizosaccharomyces pombe [Dalbey 1992, Guarne 2000, Geukens 2004, Zheng 2002, Chu 2002, Bruton 2003, Nilsson 2002, Peng 2001, Ng 2003, Engel 1998, Bolhuis 1999, Carlos 2000, Klenotic 2000, Sharkov 2002, Paetzel 1998, Suciu 1997, Dalbey 1997]
- signal peptides from preproteins + H2O -> mature proteins (in vivo, type I signal peptidase is the principal peptidase responsible for signal peptide cleavage as pre-proteins of a number of exported proteins, proteins designed for transport across the cytoplasmic membrane are generally synthesised as precursors with cleavable signal peptides in the cytoplasm, the signal peptides targets the pre-proteins to the respective translocase, during or shortly after translocation across the cytoplasmic membrane, the signal peptide is enzymatically removed); Escherichia coli [Geukens 2004, Gallagher 2001, Dalbey 1997]
- signal peptides from preproteins + H2O -> mature proteins (key role in the protein secretary pathway); Escherichia coli [Stein 2000]
- streptokinase precursor + H2O -> streptokinase (extracellular protein, produced in pathogenic streptococci); Streptococcus pneumoniae [Peng 2001]
- streptokinase precursor + H2O -> streptokinase (prestreptokinase is the native substrate, to be cleaved between Ala26 and Ile27); Streptococcus pneumoniae [Zheng 2002]

Substrates and products:
- GFP-tagged cleavage-site mutants are unstable compared with wild-type rem, suggesting improper folding; Mus musculus [Byun 2010]
- SPase I is an essential membrane-bound endopeptidase with a unique Ser/Lys dyad mechanism; Escherichia coli [Luo 2009]
- a typical signal sequence is 15-25 amino acids long, it has a tripartite structure consisting of a positively charged NH2-terminal region (n-region, 1-5 amino acids), a central hydrophobic core (h-region, 7-15 amino acids) probably arranged in a alpha-helix, and, separated by an alpha-helix breaking Pro or Gly, the more polar part (c-region, 3-7 amino acids), representing half of the cleavage site; Gallus gallus, Escherichia coli, Rattus norvegicus, Saccharomyces cerevisiae, Neurospora crassa, Pisum sativum, Canis lupus familiaris [Muller 1992]
- although the enzyme is unable to cleave an X-Pro bond, a proline at-1 does not prevent the enzyme from recognizing the normal processing site; Escherichia coli [Barkocy-Gallagher 1992]
- binding of the signal petide to the sinal peptidase leads to weak peptide-enzyme complex formation. The peptide adopts a U-turn shape originating from the proline residues within the primary sequence that is stabilized by its interaction with the peptidase and leaves key residues of the cleavage region exposed for proteolysis. In dodecylphosphocholine micelles the signal peptide also adopts a U-turn shape comparable with that observed in association with the enzyme. In both environments this conformation is stabilized by the signal peptide phenylalanine side chain-interaction with enzyme or lipid mimetic. In the presence of dodecylphosphocholine, the N-terminal core region residues of the peptide adopt a helical motif are buried within the membrane; Escherichia coli [De Bona 2011]
- cleavable pre-proteins must have small residues at-1 and a small or aliphatic residue at-3 (with respect to the cleavage site); Escherichia coli [Dalbey 1991]
- cleavage of E. coli enzyme requires a small residue at-1 and a small or aliphatic residue at-3, presence of a helix breaker allows the pre-protein to bind with higher affinity, signal peptides that include a Pro residue at position-1 are not cleaved in E. coli; Escherichia coli [Dalbey 1992]
- cleavage site specificity of Escherichia coli SPase I, overview. Cobstruction of different signal peptides of MBP and binding analysis with the enzyme; Escherichia coli [Musik 2019]
- cleaves the signal peptide of the GST-SP-AP-His construct into two fragments, the GST protein plus the signal peptide (28 kDa), and the first 30 amino acids of the mature region 6-His-tagged (4 kDa); Escherichia coli [Musial-Siwek 2008a]
- family of serine proteases that lacks a complete catalytic triad; Escherichia coli [Kuo 1994]
- identification of 11 proteins whose secretion from stationary-phase Staphylococcus epidermidis is dependent on SPase activity. 9 of these are predicted to be translated with canonical N-terminal signal peptides. The presence of extracellular domains of lipoteichoic acid synthase and the beta-lactam response sensor BlaR1 in the medium is dependent on SPase activity, suggesting that they are cleaved at noncanonical sites within the protein; Staphylococcus epidermidis [Powers 2011]
- identification of 46 proteins whose extracellular accumulation requires signal peptidase activity. Forty-four possess identifiable Sec-type signal peptides and thus are likely canonically secreted proteins, while four also appear to possess cell wall retention signals. For three proteins, HtrA, PrsA, and SAOUHSC_01761, secretion is induced by inhibitor arylomycin treatment; Staphylococcus aureus, Staphylococcus aureus NCTC 8325 [Schallenberger 2012]
- in addition to its catalysis of the cleavage of intermembrane space sorting signal Imp2p is required for the stable and functional expression of Imp1p; Saccharomyces cerevisiae [Nunnari 1993]
- in vitro preprotein processing by SpsB, overview. SpsB undergoes self-cleavage and, although the catalytic serine is retained in the self-cleavage product, a very low residual enzymatic activity remains. Self-cleavage at one amino acid before the catalytic serine; Staphylococcus aureus [Rao 2009]
- isozyme Sip1 lacks the catalytic lysine. Development of fluorogenic peptide substrates, protease substrates containing a fluorescent donor chromophore and a quenching acceptor chromophore on either side of the enzyme cleavage site, whose fluorescence is quenched by intramolecular resonance energy transfer, FRET, between donor and a cceptor until the substrate is cleaved by the enzyme allowing continuous measurements, method development and evaluation, overview; Staphylococcus epidermidis [Bockstael 2009a]
- leucine-4-nitroanilide, carbobenzoxy-L-phenylalanyl-L-leucyl-L-alpha-glutamyl-4-nitroanilide, Z-Val-Gly-Arg-4-nitroanilide, benzoyl-beta-alanyl-glycyl-arginine-4-nitroanilide, tosyl-glycyl-prolyl-arginine-4-nitroanilide, and L-Lys-4-nitroanilide are no substrates; Pseudomonas aeruginosa, Pseudomonas aeruginosa PA103-29 [Engel 1998]
- measurement of enzyme activity using fluorescence resonance energy transfer-based assay; Staphylococcus epidermidis [Bockstael 2009b]
- minimum sequence of a substrate hydrolyzed is the pentapeptide Ala-Leu-Ala-+-Lys-Ile, the term-+- depicts the point of cleavage; Escherichia coli [Dev 1990]
- multiple type I signal peptidase isoforms; Bacillus amyloliquefaciens [Chu 2002]
- precursor of beta-lactamase and pre-OmpA fusion protein are no substrates, incubation at 37°C results in self-cleavage and appearance of 2 products with molecular masses of 19 kDa and 8 kDa; Streptococcus pneumoniae [Zheng 2002, Peng 2001]
- secretory proteins are synthesized with an aminoterminal extension, the signal peptide, signal peptidases are required for the removal of these extensions; Escherichia coli [Suciu 1997]
- signal peptidase I processes secretory signal sequences. Selection for and against specific amino acids occurs at the second position of mature protein. The enzyme shows preference for the presence of acidic residues at second position of the mature protein (P2'), and a complete absence of aromatic amino acids at the same position. Substrate specificity and in silico prediction of signal peptidase I cleavage sites, overview; Escherichia coli, Bacillus subtilis, Bacillus subtilis 168 [Zalucki 2017]
- signal peptidase I processes secretory signal sequences. The enzyme does not show a preference for the presence of acidic residues at second position of the mature protein (P2'). Substrate specificity and in silico prediction of signal peptidase I cleavage sites, overview; Methanococcus voltae, Sulfurisphaera tokodaii, Saccharomyces cerevisiae, Sulfurisphaera tokodaii 7, Methanococcus voltae A3, Saccharomyces cerevisiae ATCC 204508 [Zalucki 2017]
- signal peptide peptidase-catalysed liberation of mature core protein is absolutely dependent on prior cleavage by SP at the correct core-E1 site to generate the complete form of core protein; Homo sapiens [Pene 2009]
- specificity of the thylakoid processing peptidase and E. coli leader peptidase are identical; Escherichia coli [Halpin 1989]
- specificity overview; Gallus gallus, Escherichia coli, Saccharomyces cerevisiae, Rattus norvegicus, Neurospora crassa, Pisum sativum, Canis lupus familiaris [Dalbey 1992, Muller 1992, Dev 1990]
- specificity: leader peptidase 1 cleaves the majority of the preproteins destined to the cell surface; Escherichia coli, Escherichia coli MC1061/pRD8 [Tschantz 1994]
- substrate binding to SPase I proceeds consistent with induced-fit recognition. Residues Gln85, Ile86, Ser88, Gly89, Ser90, Met91, Leu95, Val132, Asp142, Ile144, and Lys145 in addition to Ile80, Glu82, Ile101, Gly109, and Lys134, are responsive to signal peptide binding and alter conformation; Escherichia coli [Musial-Siwek 2008b]
- subunits Imp1p and Imp2p have separate, nonoverlapping substrate specificities; Saccharomyces cerevisiae [Nunnari 1993]
- the better peptide substrates are those that are able to adopt folded structures; Escherichia coli [Dev 1990]
- the enzyme shows a unique Ser/Lys dyad protease mechanism; Staphylococcus aureus [Buzder-Lantos 2009]
- uses a catalytic mechanism reminiscent of its eukaryal rather than its bacterial counterpart. The enzyme relies on a SerHisAsp catalytic triad; Haloferax volcanii, Haloferax volcanii DSM 3757 [Fink-Lavi 2007]
- (4-(4-dimethylaminophenylazo)benzoyl)-AGHDAHASET-(5-((2-aminoethyl)amino)-naphthalene-1-sulfonic acid) + H2O -> (4-(4-dimethylaminophenylazo)benzoyl)-AGHDAHA + SET-(5-((2-aminoethyl)amino)-naphthalene-1-sulfonic acid); Escherichia coli, Escherichia coli MG1655 [Yeh 2018]
- (NO2)YFSASALA-KI-(2-aminobenzoyl)K-NH2 + H2O -> (NO2)YFSASALA + KI-(2-aminobenzoyl)K-NH2; Escherichia coli [Stein 2000]
- Ac-AGLIARAVTSGA-NH2 + H2O -> Ac-AGLIAR + AVTSGA-NH2; Staphylococcus aureus [Sharkov 2002]
- Ac-AGPRPTRIAFGA-NH2 + H2O -> N-acetyl-L-alanine + GPRPTRIAFGA-NH2; Staphylococcus aureus [Sharkov 2002]
- Ac-AGPTARAVTSGA-NH2 + H2O -> Ac-AGPTARA + VTSGA-NH2; Staphylococcus aureus [Sharkov 2002]
- Ac-AGSASALAKIGA-NH2 + H2O -> Ac-AGSASALA + KIGA-NH2; Staphylococcus aureus [Sharkov 2002]
- Ac-AGVPPLFAMLGA-NH2 + H2O -> Ac-AGVPPLF + AMLGA-NH2; Staphylococcus aureus [Sharkov 2002]
- Acetyl-Trp-Leu-Val-Pro-norleucine-Leu-Ser-Phe-Ala-Ala-Glu-Gly-Asp-Asp-Pro-Ala-NH2 + H2O -> Acetyl-Trp-Leu-Val-Pro-norleucine-Leu-Ser-Phe-Ala + Ala-Glu-Gly-Asp-Asp-Pro-Ala-NH2; Escherichia coli [Kuo 1993]
- Acetyl-Trp-Ser-Ala-Ser-Ala-Leu-Ala-Lys-Ile + H2O -> ?; Escherichia coli [Kuo 1993]
- Acetyl-Trp-Ser-Ala-Ser-Ala-Leu-Ala-Lys-Ile-4-methylcoumarin 7-amide + H2O -> ?; Escherichia coli [Kuo 1993]
- Ala-Ala-Phe-4-methylcoumaryl-7-amide + H2O -> Ala-Ala-Phe + 7-amino-4-methylcoumarin; Thermococcus kodakarensis [Matsumi 2006]
- alkaline phosphatase signal peptide -> ? (clear evidence of a weak peptide-enzyme complex formation. The peptide adopts a U-turn shape originating from the proline residues within the primary sequence that is stabilized by its interaction with the peptidase and leaves key residues of the cleavage region exposed for proteolysis. In dodecylphosphocholine micelles the signal peptide also adopts a U-turn shape comparable with that observed in association with the enzyme. In both environments this conformation is stabilized by the signal peptide phenylalanine side chain-interaction with enzyme or lipid mimetic. In the presence of dodecylphosphocholine, the N-terminal core region residues of the peptide adopt a helical motif and are buried within the membrane. This is consistent with proteolysis of the preprotein occurring while the signal peptide remains in the bilayer and the enzyme active site functions at the membrane surface); Escherichia coli [De Bona 2011]
- alkaline phosphatase signal peptide fused to full-length mammalian cytochrome b5 -> cytochrome b5 (amphipatic, chimeric cytochrome b5 precursor); Escherichia coli [Gallagher 2001]
- beta-lactam response sensor BlaR1 + H2O -> ? (presence of extracellular domains of beta-lactam response sensor BlaR1 in the medium is dependent on SPase activity, suggesting that it is cleaved at noncanonical sites within the protein); Staphylococcus epidermidis [Powers 2011]
- Clostridium thermocellum cellulose-binding domain containing a signal peptide + H2O -> signal peptide + Clostridium thermocellum cellulose-binding domain (signal peptidase Sec11a and Sec11b cleave differentially); Haloferax volcanii [Fine 2006]
- complement component C1q + H2O -> ? (partially degraded); Pseudomonas aeruginosa [Engel 1998]
- core protein of classical swine fever virus + H2O -> ? (C-terminal processing); Classical swine fever virus [Heimann 2006]
- Cytochrome c2 of Rhodobacter sphaeroides + H2O -> ?; Rhodobacter capsulatus [Wieseler 1992]
- Dabcyl-AGHDAHASET(EDANS) + H2O -> ? (a substrate constructed based on the C-terminal region of the Staphylococcus epidermidis pre-SceD protein and containing the native SPase I cleavage site); Staphylococcus epidermidis [Bockstael 2009b]
- Dabcyl-VSPAAFAADL(EDANS) + H2O -> ? (signal peptide of elastase); Pseudomonas aeruginosa [Waite 2012]
- decanoyl-LTPTAKAASKIDD-OH + H2O -> decanoyl-LTPTAKA + ASKIDD; Staphylococcus aureus, Escherichia coli [Bruton 2003]
- envelope protein Toc75 precursor + H2O -> mature envelope protein Toc75 + signal peptide; Arabidopsis thaliana [Midorikawa 2014]
- Eukaryotic initiation factor eIF-4gamma from rabbit reticulocytes + H2O -> ? (cleavage site Gly479-Arg480); Foot-and-mouth disease virus [Kirchweger 1994]
- Fibrinogen + H2O -> ?; Pseudomonas aeruginosa, Pseudomonas aeruginosa PA103-29 [Engel 1998]
- FSASALAKI + H2O -> FSASALA + Lys-Ile; Escherichia coli [Kim 2004]
- FSASALAKI + H2O -> FSASALA + Lys-Ile (most rapidly cleaved peptide); Escherichia coli [Stein 2000]
- hepatitis C virus core protein + H2O -> ?; Mesocricetus auratus [Vauloup-Fellous 2006]
- hexanoyl-LTPTQAKAASKIDD-OH + H2O -> hexanoyl-LTPTQAKA + ASKIDD; Staphylococcus aureus [Bruton 2003]
- Hybrid protein pro-OmpA-nuclease A + H2O -> ?; Escherichia coli [Chatterjee 1995, Tschantz 1995]
- IgG + H2O -> ? (partially degraded); Pseudomonas aeruginosa [Engel 1998]
- Immunoglobulin + H2O -> ?; Pseudomonas aeruginosa, Pseudomonas aeruginosa PA103-29 [Engel 1998]
- intermediate of cytochrome c peroxidase + H2O -> mature cytochrome c peroxidase + peptide; Saccharomyces cerevisiae [Michaelis 2005]
- KLTFGTVKPVQAIAGYEWL + H2O -> ? (synthetic peptide substrate, based upon the signal peptide of prestreptokinase from Streptococcus pyogene); Streptococcus pneumoniae [Zheng 2002]
- lipoteichoic acid synthase + H2O -> ? (presence of extracellular domains of lipoteichoic acid synthase in the medium is dependent on SPase activity, suggesting that it is cleaved at noncanonical sites within the protein); Staphylococcus epidermidis [Powers 2011]
- lipoteichoic acid synthase + H2O -> ? (product: soluble C-terminal domain has a noncanonical, internal cleavage site); Staphylococcus aureus, Staphylococcus aureus NCTC 8325 [Schallenberger 2012]
- M13 phage procoat protein + H2O -> Free signal peptide + coat protein (hydrolysis of a single-Ala-+-Ala- bond, the term-+- depicts the point of cleavage); Escherichia coli, Escherichia coli MC1061/pRD8 [Tschantz 1994, Wolfe 1983, Wickner 1987, Zwizinski 1980]
- mammalian cytochrome b(5) precursor + H2O -> ? (the processing can occur after almost complete exocytoplasmic translocation of the preprotein is accomplished); Escherichia coli [Kaderbhai 2008]
- Methanococcus voltae S-layer protein + H2O -> ? (truncated, his-tagged form); Methanococcus voltae, Methanococcus voltae PS [Ng 2003]
- mitochondrial inter membrane space protein IMS -> ? (mitochondrial inner membrane peptidase, complex specificity requirement, cleaves initially synthesized with a bipartite signal sequence that contains a matrix-targeting signal and an IMS sorting signal, specificity of Imp1p and Imp2p is not identical, precursors of the cytochrome oxidase subunit II pre-COXII and cytochrome b2 are processed exclusively by Imp1p, in contrast, the precursor form of cytochrome c1 is exclusively processed by Imp2p); Saccharomyces cerevisiae [Dalbey 1997]
- O-acetyltransferase + H2O -> ? (product: soluble C-terminal domain has a noncanonical, internal cleavage site); Staphylococcus aureus, Staphylococcus aureus NCTC 8325 [Schallenberger 2012]
- octanoyl-LTPTQAKAASKIDD-OH + H2O -> octanoyl-LTPTQAKA + ASKIDD; Staphylococcus aureus [Bruton 2003]
- OE33 + H2O -> ?; Arabidopsis thaliana [Shipman 2009]
- p23 + H2O -> p21 + ?; Homo sapiens [Pene 2009]
- Parathyroid hormone + H2O -> ?; Gallus gallus [Cioffi 1989]
- Phe-Ser-Ala-Ser-Ala-Leu-Ala-Lys-Ile + H2O -> ?; Escherichia coli [Kim 1995]
- Phe-Ser-Ala-Ser-Ala-Leu-Ala-Lys-Ile + H2O -> Phe-Ser-Ala-Ser-Ala-Leu-Ala-Lys-Ile + ?; Escherichia coli [Tschantz 1994]
- Phe-Ser-Ala-Ser-Ala-Leu-Ala-Lys-Ile-NH2 + H2O -> Phe-Ser-Ala-Ser-Ala-Leu-Ala + Lys-Ile-NH2; Escherichia coli [Tschantz 1994]
- plasmin + H2O -> ? (partially degraded); Pseudomonas aeruginosa, Pseudomonas aeruginosa PA103-29 [Engel 1998]
- plasminogen + H2O -> ?; Pseudomonas aeruginosa [Engel 1998]

References:
[Tschantz 1994] Tschantz, W.R.; Dalbey, R.E. Bacterial leader peptidase 1 (1994), Methods Enzymol., 244, 285-301.
[Nunnari 1993] Nunnari, J.; Fox, T.D.; Walter, P. A mitochondrial protease with two catalytic subunits of nonoverlapping specificities (1993), Science, 262, 1997-2004.
[Wolfe 1983] Wolfe, P.B.; Zwizinski, C.; Wickner, W. Purification and characterization of leader peptidase from Escherichia coli (1983), Methods Enzymol., 97, 40-46.
[Dalbey 1992] Dalbey, R.E.; von Heijne, G. Signal peptidases in prokaryotes and eukaryotes--a new protease family [published erratum appears in Trends Biochem Sci 1993 Jan;18(1):25] (1992), Trends Biochem. Sci., 17, 474-478.
[Dalbey 1991] Dalbey, R.E. Leader peptidase (1991), Mol. Microbiol., 51, 2855-2860.
[Muller 1992] Muller, M. Proteolysis in protein import and export: signal peptide processing in eu- and prokaryotes (1992), Experientia, 48, 118-129.
[Barkocy-Gallagher 1992] Barkocy-Gallagher, G.A.; Bassford, P.J. Synthesis of precursor maltose-binding protein with proline in the +1 position of the cleavage site interferes with the activity of Escherichia coli signal peptidase I in vivo (1992), J. Biol. Chem., 267, 1231-1238.
[Wieseler 1992] Wieseler, B.; Schiltz, E.; Muller, M. Identification and solubilization of a signal peptidase from the phototrophic bacterium Rhodobacter capsulatus (1992), FEBS Lett., 298, 273-276.
[Black 1992] Black, M.T.; Munn, J.G.R.; Allsop, A.E. On the catalytic mechanism of prokaryotic leader peptidase 1 (1992), Biochem. J., 282, 539-543.
[Kuo 1993] Kuo, D.W.; Chan, H.K.; Wilson, C.J.; Griffin, P.R.; Williams, H.; Knight, W.B. Escherichia coli leader peptidase: production of an active form lacking a requirement for detergent and development of peptide substrates (1993), Arch. Biochem. Biophys., 303, 274-280.
[Kuo 1994] Kuo, D.; Weidner, J.; Griffin, P.; Shah, S.K.; Knight, W.B. Determination of the kinetic parameters of Escherichia coli leader peptidase activity using a continuous assay: the pH dependence and time-dependent inhibition by beta-lactams are consistent with a novel serine protease mechanism (1994), Biochemistry, 33, 8347-8354.
[Kirchweger 1994] Kirchweger, R.; Ziegler, E.; Lamphear, B.J.; Waters, D.; Liebig, H.D.; Sommergruber, W.; Sobrino, F.; Hohenadl, C.; Blaas, D.; Rhoads, R.E.; Skern, T. Foot-and-mouth disease virus leader proteinase: purification of the Lb form and determination of its cleavage site on eIF-4gamma (1994), J. Virol., 68, 5677-5684.
[Chatterjee 1995] Chatterjee, S.; Suciu, D.; Dalbey, R.E.; Kahn, P.C.; Inouye, M. Determination of Km and kcat for signal peptidase I using a full length secretory precursor, pro-OmpA-nuclease A (1995), J. Mol. Biol., 254, 311-314.
[Tschantz 1995] Tschantz, W.R.; Paetzel, M.; Cao, G.; Suciu, D.; Inouye, M.; Dalbey, R.E. Characterization of a soluble, catalytically active form of Escherichia coli leader peptidase: requirement of detergent or phospholipid for optimal activity (1995), Biochemistry, 34, 3935-3941.
[Kim 1995] Kim, Y.T.; Muramatsu, T.; Takahashi, K. Leader peptidase from Escherichia coli: overexpression, characterization, and inactivation by modification of tryptophan residues 300 and 310 with N-bromosuccinimide (1995), J. Biochem., 117, 535-544.
[Wickner 1987] Wickner, W.; Moore, K.; Dibb, N.; Geissert, D.; Rice, M. Inhibition of purified Escherichia coli leader peptidase by the leader (signal) peptide of bacteriophage M13 procoat (1987), J. Bacteriol., 169, 3821-3822.
[Halpin 1989] Halpin, C.; Elderfield, P.D.; James, H.E.; Zimmermann, R.; Dunbar, B.; Robinson, C. The reaction specificities of the thylakoidal processing peptidase and Escherichia coli leader peptidase are identical (1989), EMBO J., 82, 3917-3921.
[Dev 1990] Dev, I.K.; Ray, P.H.; Novak, P. Minimum substrate sequence for signal peptidase I of Escherichia coli (1990), J. Biol. Chem., 265, 20069-20072.
[Zwizinski 1980] Zwizinski, C.; Wickner, W. Purification and characterization of leader (signal) peptidase from Escherichia coli (1980), J. Biol. Chem., 255, 7973-7977.
[Guarne 2000] Guarne, A.; Hampoelz, B.; Glaser, W.; Carpena, X.; Torma, J.; Fita, I.; Skern, T. Structural and biochemical features distinguish the foot-and-mouth disease virus leader proteinase from other papain-like enzymes (2000), J. Mol. Biol., 302, 1227-1240.
[Geukens 2004] Geukens, N.; Frederix, F.; Reekmans, G.; Lammertyn, E.; Van Mellaert, L.; Dehaen, W.; Maes, G.; Anne, J. Analysis of type I signal peptidase affinity and specificity for preprotein substrates (2004), Biochem. Biophys. Res. Commun., 314, 459-467.
[Stein 2000] Stein, R.L.; Barbosa, M.D.F.S.; Bruckner, R. Kinetic and mechanistic studies of signal peptidase I from Escherichia coli (2000), Biochemistry, 39, 7973-7983.
[Gallagher 2001] Gallagher, J.; Kaderbhai, N.N.; Kaderbhai, M.A. Kinetic constants of signal peptidase I using cytochrome b5 as a precursor substrate (2001), Biochim. Biophys. Acta, 1550, 1-5.
[Zheng 2002] Zheng, F.; Angleton, E.L.; Lu, J.; Peng, S.B. In vitro and in vivo self-cleavage of Streptococcus pneumoniae signal peptidase I (2002), Eur. J. Biochem., 269, 3969-3977.
[Chu 2002] Chu, H.H.; Hoang, V.; Kreutzmann, P.; Hofemeister, B.; Melzer, M.; Hofemeister, J. Identification and properties of type I-signal peptidases of Bacillus amyloliquefaciens (2002), Eur. J. Biochem., 269, 458-469.
[Bruton 2003] Bruton, G.; Huxley, A.; O'Hanlon, P.; Orlek, B.; Eggleston, D.; Humphries, J.; Readshaw, S.; West, A.; Ashman, S.; Brown, M.; Moore, K.; Pope, A.; O'Dwyer, K.; Wang, L. Lipopeptide substrates for SpsB, the Staphylococcus aureus type I signal peptidase: design, conformation and conversion to alpha-ketoamide inhibitors (2003), Eur. J. Med. Chem., 38, 351-356.
[Nilsson 2002] Nilsson, IM.; Johnson, A.E.; von Heijne, Gunnar Cleavage of a tail-anchored protein by signal peptidase (2002), FEBS Lett., 516, 106-108.
[Peng 2001] Peng, S.B.; Wang, L.; Moomaw, J.; Peery, R.B.; Sun, P.M.; Johnson, R.B.; Lu, J.; Treadway, P Skatrud, P.L.; Wang, Q.M.: Biochemical characterization of signal peptidase I from gram-positive Streptococcus pneumoniae (2001), J. Bacteriol., 183, 621-627.
[Ng 2003] Ng, S.Y.M.; Jarrell, K.F. Cloning and characterization of archael type I signal peptidase from Methanococcus voltae (2003), J. Bacteriol., 185, 5936-5942.
[Cioffi 1989] Cioffi, J.A.; Allen, K.L.; Lively, M.O.; Kemper, B. Parallel effects of signal peptide hydrophobic core modifications on co-translational translocation and post-translational cleavage by purified signal peptidase (1989), J. Biol. Chem., 264, 15052-15058.
[Engel 1998] Engel, L.S.; Hill, J.M.; Caballero, A.R.; Green, L.C.; O'Callaghan, R.J. Protease IV, a unique extracellular protease and virulence factor from Pseudomonas aeruginosa (1998), J. Biol. Chem., 273, 16792-16797.
[Bolhuis 1999] Bolhuis, A.; Matzen, A.; Hyyrylainen, H.L.; Kontinen, V.P.; Meima, R.; Chapuis, J.; Venema, G.; Bron, S.; Freudl, R.; van Dijl, J.M. Signal peptide peptidase- and ClpP-like proteins of Bacillus subtilis required for efficient translocation and processing of secretory proteins (1999), J. Biol. Chem., 274, 24585-24592.
[Carlos 2000] Carlos, J.L.; Paetzel, M.; Brubaker, G.; Karla, A.; Ashwell, C.M.; Lively, M.O.; Cao, G.; Bullinger, P.; Dalbey, R.E. The role of the membrane-spanning domain of type I signal peptidases in substrate cleavage site selection (2000), J. Biol. Chem., 275, 38813-38822.
[Klenotic 2000] Klenotic, P.A; Carlos, J.L.; Samuelson, J.C.; Schuenemann, T.A.; Tschantz, W.R.; Paetzel, M.; Strynadka, N.C.J.; Dalbey, R.E. The role of the conserved box E residues in the active site of the Escherichia coli type I signal peptidase (2000), J. Biol. Chem., 275, 6490-6498.
[Sharkov 2002] Sharkov, N.A.; Cai, D. Discovery of substrate for type I signal peptidase SpsB from Staphylococcus aureus (2002), J. Biol. Chem., 277, 5796-5803.
[Paetzel 1998] Paetzel, M.; Dalbey, R.E.; Strynadka, N.C.J. Crystal structures of a bacterial signal peptidase in complex with a beta-lactam inhibitor (1998), Nature, 396, 186-190.
[Suciu 1997] Suciu, D.; Chatterjee, S.; Inouye, M. Catalytic efficiency of signal peptidase I of Escherichia coli is comparable to that of members of the serine protease family (1997), Protein Eng., 10, 1057-1060.
[Dalbey 1997] Dalbey, R.E.; Lively, M.O.; Bron,S.; Van Diijl, J.M. The chemistry and enzymology of the type I signal peptidases (1997), Protein Sci., 6, 1129-1138.
[Michaelis 2005] Michaelis, G.; Esser, K.; Tursun, B.; Stohn, J.P.; Hanson, S.; Pratje, E. Mitochondrial signal peptidases of yeast: the rhomboid peptidase Pcp1 and its substrate cytochrome c peroxidase (2005), Gene, 354, 58-63.
[Kim 2004] Kim, Y.T.; Kurita, R.; Kojima, M.; Nishii, W.; Tanokura, M.; Muramatsu, T.; Ito, H.; Takahashi, K. Identification of arginine residues important for the activity of Escherichia coli signal peptidase I (2004), Biol. Chem., 385, 381-388.
[Fine 2006] Fine, A.; Irihimovitch, V.; Dahan, I.; Konrad, Z.; Eichler, J. Cloning, expression, and purification of functional Sec11a and Sec11b, type I signal peptidases of the archaeon Haloferax volcanii (2006), J. Bacteriol., 188, 1911-1919.
[Vauloup-Fellous 2006] Vauloup-Fellous, C.; Pene, V.; Garaud-Aunis, J.; Harper, F.; Bardin, S.; Suire, Y.; Pichard, E.; Schmitt, A.; Sogni, P.; Pierron, G.; Briand, P.; Rosenberg, A.R. Signal peptide peptidase-catalyzed cleavage of hepatitis C virus core protein is dispensable for virus budding, but destabilizes the viral capsid (2006), J. Biol. Chem., 22, 27679-27692.
[Matsumi 2006] Matsumi, R.; Atomi, H.; Imanaka, T. Identification of the amino acid residues essential for proteolytic activity in an archaeal signal peptide peptidase (2006), J. Biol. Chem., 281, 10533-10539.
[Inoue 2005] Inoue, K.; Baldwin, A.J.; Shipman, R.L.; Matsui, K.; Theg, S.M.; Ohme-Takagi, M. Complete maturation of the plastid protein translocation channel requires a type I signal peptidase (2005), J. Cell Biol., 171, 425-430.
[Majeau 2005] Majeau, N.; Gagne, V.; Bolduc, M.; Leclerc, D. Signal peptide peptidase promotes the formation of hepatitis C virus non-enveloped particles and is captured on the viral membrane during assembly (2005), J. Gen. Virol., 86, 3055-3064.
[Heimann 2006] Heimann, M.; Roman-Sosa, G.; Martoglio, B.; Thiel, H.J.; Rumenapf, T. Core protein of pestiviruses is processed at the C terminus by signal peptide peptidase (2006), J. Virol., 80, 1915-1921.
[Bonnemain 2004] Bonnemain, C.; Raynaud, C.; Reglier-Poupet, H.; Duball, I.; Frehel, C.; Lety, M.A.; Berche, P.; Charbit, A. Differential roles of multiple signal peptidases in the virulence of Listeria monocytogenes (2004), Mol. Microbiol., 51, 1251-1266.
[Loureiro 2006] Loureiro, J.; Lilley, B.N.; Spooner, E.; Noriega, V.; Tortorella, D.; Ploegh, H.L. Signal peptide peptidase is required for dislocation from the endoplasmic reticulum (2006), Nature, 441, 894-897.
[Musial-Siwek 2008a] Musial-Siwek, M.; Kendall, D.A.; Yeagle, P.L. Solution NMR of signal peptidase, a membrane protein (2008), Biochim. Biophys. Acta, 1778, 937-944.
[Buzder-Lantos 2009] Buzder-Lantos, P.; Bockstael, K.; Anne, J.; Herdewijn, P. Substrate based peptide aldehyde inhibits bacterial type I signal peptidase (2009), Bioorg. Med. Chem. Lett., 19, 2880-2883.
[Musial-Siwek 2008b] Musial-Siwek, M.; Yeagle, P.L.; Kendall, D.A. A small subset of signal peptidase residues are perturbed by signal peptide binding (2008), Chem. Biol. Drug Des., 72, 140-146.
[Shipman 2009] Shipman, R.L.; Inoue, K. Suborganellar localization of plastidic type I signal peptidase 1 depends on chloroplast development (2009), FEBS Lett., 583, 938-942.
[Pene 2009] Pene, V.; Hernandez, C.; Vauloup-Fellous, C.; Garaud-Aunis, J.; Rosenberg, A.R. Sequential processing of hepatitis C virus core protein by host cell signal peptidase and signal peptide peptidase: a reassessment (2009), J. Viral Hepat., 16, 705-715.
[Kaderbhai 2008] Kaderbhai, N.N.; Harding, V.; Kaderbhai, M.A. Signal peptidase I-mediated processing of an engineered mammalian cytochrome b(5) precursor is an exocytoplasmic post-translocational event in Escherichia coli (2008), Mol. Membr. Biol., 25, 388-399.
[Luo 2009] Luo, C.; Roussel, P.; Dreier, J.; Page, M.G.; Paetzel, M. Crystallographic analysis of bacterial signal peptidase in ternary complex with arylomycin A2 and a beta-sultam inhibitor (2009), Biochemistry, 48, 8976-8984.
[Rao 2009] Rao, S.; Bockstael, K.; Nath, S.; Engelborghs, Y.; Anne, J.; Geukens, N. Enzymatic investigation of the Staphylococcus aureus type I signal peptidase SpsB - implications for the search for novel antibiotics (2009), FEBS J., 276, 3222-3234.
[Bockstael 2009a] Bockstael, K.; Geukens, N.; Rao, C.V.; Herdewijn, P.; Anne, J.; Van Aerschot, A. An easy and fast method for the evaluation of Staphylococcus epidermidis type I signal peptidase inhibitors (2009), J. Microbiol. Methods, 78, 231-237.
[Bockstael 2009b] Bockstael, K.; Geukens, N.; Van Mellaert, L.; Herdewijn, P.; Anne, J.; Van Aerschot, A. Evaluation of the type I signal peptidase as antibacterial target for biofilm-associated infections of Staphylococcus epidermidis (2009), Microbiology, 155, 3719-3729.
[Powers 2011] Powers, M.E.; Smith, P.A.; Roberts, T.C.; Fowler, B.J.; King, C.C.; Trauger, S.A.; Siuzdak, G.; Romesberg, F.E. Type I signal peptidase and protein secretion in Staphylococcus epidermidis (2011), J. Bacteriol., 193, 340-348.
[Byun 2010] Byun, H.; Halani, N.; Mertz, J.A.; Ali, A.F.; Lozano, M.M.; Dudley, J.P. Retroviral Rem protein requires processing by signal peptidase and retrotranslocation for nuclear function (2010), Proc. Natl. Acad. Sci. USA, 107, 12287-12292.
[De Bona 2011] De Bona, P.; Deshmukh, L.; Gorbatyuk, V.; Vinogradova, O.; Kendall, D.A. Structural studies of a signal peptide in complex with signal peptidase I cytoplasmic domain: The stabilizing effect of membrane-mimetics on the acquired fold (2011), Proteins, 80, 807-817.
[Fink-Lavi 2007] Fink-Lavi, E.; Eichler, J. Identification of residues essential for the catalytic activity of Sec11b, one of the two type I signal peptidases of Haloferax volcanii (2007), FEMS Microbiol. Lett., 278, 257-260.
[Schallenberger 2012] Schallenberger, M.A.; Niessen, S.; Shao, C.; Fowler, B.J.; Romesberg, F.E. Type I signal peptidase and protein secretion in Staphylococcus aureus (2012), J. Bacteriol., 194, 2677-2686.
[Waite 2012] Waite, R.D.; Rose, R.S.; Rangarajan, M.; Aduse-Opoku, J.; Hashim, A.; Curtis, M.A. Pseudomonas aeruginosa possesses two putative type I signal peptidases, LepB and PA1303, each with distinct roles in physiology and virulence (2012), J. Bacteriol., 194, 4521-4536.
[Midorikawa 2014] Midorikawa, T.; Endow, J.K.; Dufour, J.; Zhu, J.; Inoue, K. Plastidic type I signal peptidase 1 is a redox-dependent thylakoidal processing peptidase (2014), Plant J., 80, 592-603.
[Yeh 2018] Yeh, C.H.; Walsh, S.I.; Craney, A.; Tabor, M.G.; Voica, A.F.; Adhikary, R.; Morris, S.E.; Romesberg, F.E. Optimization of a beta-lactam scaffold for antibacterial activity via the inhibition of bacterial type I signal peptidase (2018), ACS Med. Chem. Lett., 9, 376-380 .
[Zalucki 2017] Zalucki, Y.M.; Jennings, M.P. Signal peptidase I processed secretory signal sequences selection for and against specific amino acids at the second position of mature protein (2017), Biochem. Biophys. Res. Commun., 483, 972-977 .
[Musik 2019] Musik, J.E.; Zalucki, Y.M.; Day, C.J.; Jennings, M.P. Efficient function of signal peptidase 1 of Escherichia coli is partly determined by residues in the mature N-terminus of exported proteins (2019), Biochim. Biophys. Acta, 1861, 1018-1022 .
[Walsh 2016] Walsh, S.I.; Craney, A.; Romesberg, F.E. Not just an antibiotic target exploring the role of type I signal peptidase in bacterial virulence (2016), Bioorg. Med. Chem., 24, 6370-6378 .